Basal cell carcinoma
KEGG network variation map nt06269, Homo sapiens
Category: Disease view; Cancer

## Members
* Hedgehog signaling pathway (N00062): HH -> PTCH // SMO -> (SMO+EVC) -> (SUFU+KIF7) // GLI => (GLI1,PTCH,HHIP)
* Mutation-inactivated PTCH1 to Hedgehog signaling pathway (N00010): PTCH1* // SMO -> (SUFU+KIF7) // GLI => (BMP2/4,HHIP,GLI1,PTCH,WNT)
* Mutation-activated SMO to Hedgehog signaling pathway (N00017): SMO* -> (SUFU+KIF7) // GLI => (BMP2/4,HHIP,GLI1,PTCH,WNT)
* Mutation-inactivated TP53 to transcription (N00115): TP53* // (CDKN1A,GADD45,BAX,BAK1,DDB2,POLK)

## Diseases
* Basal cell carcinoma (H00039)

## Cross-references
* PATH: hsa05217
